Pathway figure: Advances in Immunosuppressive Agents Based on Signal Pathway
Paper: Advances in Immunosuppressive Agents Based on Signal Pathway. Zhiqing Xu, et al. Front Pharmacol. 2022;13:917162. PMC9178660, F6
Possible Homo sapiens genes, matched automatically to the figure's text: PAK1, PAK2, CDC42, JUND, DAXX, FAS, TRADD, TRAF2

Caption: Mechanistic map of the JNK and p38 MAPK signaling pathway. Ask1, apoptosis signal-regulating kinase 1; Cdc42, cell division cycle 42; DAXX, death domain-associated protein; Elk-1, ETS domain-containing protein Elk-1; Fas, fatty acid synthase; GLK, glucokinase; HGK, human glandular kallikrein; HPK, histidine protein kinases; JNK, c-Jun N-terminal kinase; MAPKAPK, mitogen activated protein kinase activated protein kinase; MKK, mitogen-activated protein kinase kinase; MLK, mixed lineage kinase; MNK, mitogen-activated protein kinase interacting kinase; PAK, p21-activated kinase; Rac, Ras-related C3 botulinum substrate; RIP, receptor-interacting protein; TGFB, transforming growth factor; TRADD, TNF receptor-associated death domain; TRAF, tumor necrosis factor receptor associated factor. The figure is created with BioRender.com.
